Category: Hyperphagia
Organism: Homo sapiens
Source: DisGeNet, disease

Members (4):
LEP, LEPR, MC4R, NTRK2